# The Mitochondrial and Plastid Porin (MPP) Family (TC 1.B.8)

Transporter Classification Database family. Class 1: Channels/Pores; subclass 1.B: β-Barrel Porins. Superfamily: Outer Membrane Pore-forming Protein I (OMPP-I) Superfamily.

Porins of the MPP family are found in eukaryotic organelles. The organelles include mitochondria of many eukaryotes as well as chloroplasts and plastids of plants. The best characterized members of the MPP family are the voltage-dependent anion-selective channel (VDAC) porins in the mitochondrial outer membrane. These porins have an estimated channel diameter of 2.5-3 nm. Topological models have been proposed in which VDAC consists of an N-terminal, globular α-helix and (1) 12 or 13 β-strands, (2) 16 β-strands or (3) 19 β-strands (now favored; see below) (Casadio et al., 2002). VDAC also appears to be present in plasma membranes (De Pinto et al., 2010). Prostacyclin receptor-mediated ATP release from ethrocytes requires VDAC (Sridharan et al., 2011). Phylogenetic analyses of eukaryotic VDAC proteins from diverse organisms have been reported (Wojtkowska et al. 2012). Over-oxidation of cysteines and succinylation of cysteines in VDACs has been noticed (Saletti et al. 2018). Due to the conformational transitions between the closed and open states and interaction with cytoplasmic and mitochondrial proteins, VDACs not only regulate the mitochondrial membrane permeability for major metabolites and ions, but also participate in the control of essential intracellular processes and pathological conditions. Belosludtseva et al. 2024 reviewed data on the molecular structure, regulatory mechanisms, and pathophysiological roles of VDAC proteins (see below for details).

Phospholipids are imported into mitochondria by VDAC, a dimeric beta barrel scramblase (Jahn et al. 2023). In fact, VDACs are scramblase-type lipid transporters that catalyzes lipid entry. On reconstitution into membrane vesicles, dimers of human VDAC1 and VDAC2 catalyze rapid transbilayer translocation of phospholipids by a mechanism that is unrelated to their channel activity (Jahn et al. 2023). Coarse-grained molecular dynamics simulations of VDAC1 reveal that lipid scrambling occurs at a specific dimer interface where polar residues induce large water defects and bilayer thinning. The rate of phospholipid import into yeast mitochondria is an order of magnitude lower in the absence of VDAC homologs, indicating that VDACs provide the main pathway for lipid entry. Thus, VDAC isoforms, moonlight as a class of phospholipid scramblases - distinct from alpha-helical scramblase proteins - that act to import lipids into mitochondria (Jahn et al. 2023). Solute transport via mitochondrial porins has been reviewed, and the special features of the role of mitochondrial porins in apoptosis and cancer has been considered (Benz 2024).

A murine VDAC, VDAC-1, exhibits more than one topological type due to the use of alternative first exons. Thus, two different porins, differing only with respect to their N-termini, have been identified. One porin isoform (plasmalemmal VDAC-1) has a hydrophobic leader peptide that targets the protein through the golgi apparatus to the plasma membrane; the other isoform (mitochondrial VDAC-1) is translocated to the outer mitochondrial membrane because it lacks the N-terminal hydrophobic leader. The former is believed to account for the plasma membrane Maxi (large conductance) Cl- channel (Bahamonde et al., 2003). Ca2+/Calmodulin-dependent protein kinase II disrupts the voltage dependency of VDAC in the mitochondrial membrane (Koren et al. 2023).

VDACs play a role in forming the mitochondrial permeability transition pore (PTP) which is important for Ca2+ homeostasis and programmed cell death. PTP is triggered by Ca2+ influx into mitochondria, and VDAC is permeable to Ca2+. It is also regulated by various compounds such as glutamate, NADH and nucleotides. VDAC has two nucleotide binding sites (Yehezkel et al., 2006). In VDAC1 the two cysteine residues seem not to be required for apoptosis or VDAC1 oligomerization (Aram et al., 2010). Ions interact intimately with the inner walls of the channel and are selected by their 3-dimensional structure, not merely by their size and charge (Colombini 2016). The N-terminus acts not as a gate on a stable barrel, but rather stabilizes the barrel, preventing its shift into a partially collapsed, low-conductance, closed state (Shuvo et al. 2016).

Mutations in superoxide dismutase (SOD1) cause amyotrophic lateral sclerosis (ALS), a neurodegenerative disease characterized by loss of motor neurons. Misfolded mutant SOD1 binds directly to VDAC1. Direct binding of mutant SOD1 to VDAC1 inhibits conductance of channels when reconstituted in a lipid bilayer (Israelson et al., 2010).

VDAC-protein interactions for each mammalian isoform (VDAC1, 2 and 3) showed that VDAC1 is mainly involved in the maintenance of cellular homeostasis and in pro-apoptotic processes, whereas VDAC2 displays an anti-apoptotic role, while VDAC3 may contribute to mitochondrial protein quality control and act as a marker of oxidative status (Caterino et al. 2017). In pathological conditions, namely neurodegenerative and cardiovascular diseases, both VDAC1 and VDAC2 establish abnormal interactions aimed to counteract the mitochondrial dysfunction which contributes to end-organ damage.

Persistent opening of permeability transition pore,PTP, creates a bioenergetic crisis with collapse of the membrane potential, ATP depletion, Ca2+ deregulation, and release of proteins such as cytochrome c into the cytoplasm. These events promote cell death. The PTP traverses the inner and outer membranes and involves the ATP/ADP exchanger (ANT) in the inner membrane and VDAC in the other membrane (Cesura et al., 2003). A calcium-triggered conformational change of the mitochondrial phosphate carrier (PiC), facilitated by cyclophilin-D (CyP-D), may induce pore opening. This is enhanced by an association of the PiC with the 'c' conformation of the ANT. Agents that modulate pore opening may act on either or both the PiC and the ANT (Leung and Halestrap, 2008). Chitosan quaternary ammonium salts induce mitochondrial PTP opening (Xia et al. 2020).

The selective anti-tumour agent erastin causes the appearance of oxidative species and subsequent death through an oxidative, non-apoptotic mechanism. RNA-interference-mediated knockdown of VDAC2 or VDAC3 caused resistance to erastin. Using purified mitochondria expressing a single VDAC isoform, erastin alters the permeability of the outer mitochondrial membrane by binding directly to VDAC2. Thus, ligands to VDAC proteins can induce non-apoptotic cell death selectively in some tumour cells harbouring activating mutations in the RAS-RAF-MEK pathway (Yagoda et al., 2007).

VDACs form 19-stranded beta barrels with the first and last strand parallel. The hydrophobic outside perimeter of the barrel is covered by detergent molecules in a beltlike fashion (Hiller et al., 2010). In the presence of cholesterol, recombinant VDAC-1 can form voltage-gated channels in phospholipid bilayers similar to those of the native protein. The NMR measurements revealed the binding sites of VDAC-1 for the Bcl-2 protein, Bcl-x(L), for reduced beta-nicotinamide adenine dinucleotide, and for cholesterol. Bcl-x(L) interacts with the VDAC barrel laterally at strands 17 and 18 (Hiller et al., 2008). The position of the voltage-sensing N-terminal segment is oriented against the interior wall, causing a partial narrowing at the center of the pore. This segment is ideally positioned to regulate the conductance of ions and metabolites passing through the VDAC pore (Ujwal et al., 2008).

Mitochondria import 90-99% of their proteins from the cytosol. Three protein families including Sam50, VDAC and Tom40 together with Mdm10 compose the set of integral beta-barrel proteins embedded in the mitochondrial outer membrane in S. cerevisiae (MOM) (Zeth 2010). The 16-stranded Sam50 protein forms part of the sorting and assembly machinery (SAM) and shows a clear evolutionary relationship to members of the bacterial Omp85 family (1.B.33). VDAC and Tom40 both adopt the same fold with 19 probable TMSs. Tom40 is in the TOM complex (3.A.8). Models of Tom40 and Sam50 have been developed using X-ray structures of related proteins. These models have been analyzed with respect to properties such as conservation and charge distribution yielding features related to their individual functions (Zeth 2010).

The gene for VDAC1 in humans is over-expressed in many cancer types, and silencing of VDAC1 expression inhibits tumor development. Along with regulating cellular energy production and metabolism, VDAC1 is involved in the process of apoptosis by mediating the release of apoptotic proteins and interacting with anti-apoptotic proteins. The engagement of VDAC1 in the release of apoptotic proteins located in the inter-membranal space involves VDAC1 oligomerization that mediates the release of cytochrome c and AIF to the cytosol, subsequently leading to apoptotic cell death (Shoshan-Barmatz et al. 2015).

The mitochondrial permeability transition pore complex (PTPC) is involved in the control of the mitochondrial membrane permeabilization during apoptosis, necrosis and autophagy. Indeed, the adenine nucleotide translocator (ANT) and the voltage-dependent anion channel (VDAC), two major components of the PTPC, are the targets of a variety of proapoptotic inducers. Verrier et al. 2004 identified some of the interacting partners of ANT. During chemotherapy-induced apoptosis, some of these interactions were constant (e.g. ANT-VDAC), whereas others changed. Glutathione-S-transferase (GST) also interacts. This interaction is lost during apoptosis induction, suggesting that GST behaves as an endogenous repressor of PTPC and ANT pore opening. Thus, ANT is connected to mitochondrial proteins as well as to proteins from other organelles such as the endoplasmic reticulum, forming a dynamic polyprotein complex. Changes within this ANT interactome coordinate the lethal response of cells to apoptosis induction (Verrier et al. 2004).

Under cellular stress, human VDACs hetero-oligomerize and coaggregate with proteins that can form amyloidogenic and neurodegenerative deposits, implicating a role for VDACs in proteotoxicity. Gupta and Mahalakshmi 2019 mapped aggregation-prone regions of human VDACs, using isoform 3 as the model VDAC, and showed that the region comprising strands beta7-beta9 is aggregation prone. An alpha1-beta7-beta9 interaction (involving the hVDAC3 N-terminal alpha1 helix) can lower protein aggregation, whereas perturbations of this interaction promote VDAC aggregation. hVDAC3 aggregation proceeds via a partially unfolded structure. The Marsupenaeus japonicus voltage-dependent anion channel (MjVDAC) protein is involved in white spot syndrome virus (WSSV) pathogenesis (Wang et al. 2010).

VDACs 1 - 3, also called porins 1 - 3 or Por1-3) regulate the formation of the mitochondrial protein import gate in the OM, the translocase of the outer membrane (TOM) complex, and its dynamic exchange between the major form of a trimer and the minor form of a dimer (Endo and Sakaue 2019). The TOM complex dimer lacks the core subunit, Tom22, and mediates the import of a subset of mitochondrial proteins while the TOM complex trimer facilitates the import of most other mitochondrial proteins. Porins interact with both a translocating inner membrane (IM) protein like a carrier protein accumulated at the small TIM chaperones in the intermembrane space and the TIM22 complex, a downstream translocator in the IM for carrier protein import. Porins (VDACs) thereby facilitate the efficient transfer of carrier proteins to the IM during their import. Finally, porins facilitate the transfer of lipids between the OM and IM and promote a back-up pathway for cardiolipin synthesis in mitochondria. Thus, porins have roles in addition to metabolite transport in mitochondria (Endo and Sakaue 2019). Δpor1 cells lacking VDAC1 show enhanced phospholipid biosynthesis, accumulate lipid droplets, increase vacuoles and cell size, and overproduce and excrete inositol (Magrì et al. 2019).

Using human VDAC as a template scaffold, Srivastava and Mahalakshmi 2020 designed and engineered odd- and even-stranded structures of smaller (V2(16), V2(17), V2(18)) and larger (V2(20), V2(21)) barrel diameters. Determination of the structures, dynamics, and energetics of these engineered structures in bilayer membranes revealed that the 19-stranded barrel holds modest to low stability, but possesses superior voltage-gated channel regulation, efficient mitochondrial targeting and in vivo cell survival, with lipid-modulated stability, all of which supersede the occurrence of a metastable 19-stranded scaffold.

The VDAC porin regulates the formation of the mitochondrial protein import gate in the OM, the translocase of the outer membrane (TOM) complex, and its dynamic exchange between the major form of a trimer and the minor form of a dimer. The TOM complex dimer lacks a core subunit Tom22 and mediates the import of a subset of mitochondrial proteins while the TOM complex trimer facilitates the import of most other mitochondrial proteins (Endo and Sakaue 2019). Porin also interacts with both a translocating inner membrane (IM) protein like a carrier protein accumulated at the small TIM chaperones in the intermembrane space and the TIM22 complex, a downstream translocator in the IM for the carrier protein import. Porin thereby facilitates the efficient transfer of carrier proteins to the IM during their import. Finally, porin facilitates the transfer of lipids between the OM and IM and promotes a back-up pathway for the cardiolipin synthesis in mitochondria (Endo and Sakaue 2019).

VDAC provides the primary regulating pathway of water-soluble metabolites and ions across the mitochondrial outer membrane (Rostovtseva et al. 2021). VDAC responds to sufficiently large transmembrane potentials by transitioning to gated states in which ATP/ADP flux is reduced and calcium flux is increased. Two cytosolic proteins, tubulin, and α-synuclein (αSyn), dock with VDAC by a mechanism in which the transmembrane potential draws their disordered, polyanionic C-terminal domains into and through the VDAC channel, thus physically blocking the pore. For both tubulin and αSyn, the blocked state is observed at much lower transmembrane potentials than VDAC gated states, such that in the presence of these cytosolic docking proteins, VDAC's sensitivity to transmembrane potential is dramatically increased. The features of the VDAC gated states relevant to reduced metabolite flux and increased calcium flux are preserved in the blocked state induced by either docking protein (Rostovtseva et al. 2021).

Voltage-dependent anion channels (VDAC1-3) are pore-forming β-barrel proteins that carry out controlled 'filtration' of small molecules and ions between the cytoplasm and mitochondria (Belosludtseva et al. 2024). Due to the conformational transitions between the closed and open states and interaction with cytoplasmic and mitochondrial proteins, VDACs not only regulate the mitochondrial membrane permeability for major metabolites and ions, but also participate in the control of essential intracellular processes and pathological conditions. This review discusses novel data on the molecular structure, regulatory mechanisms, and pathophysiological role of VDAC proteins (Belosludtseva et al. 2024).

The generalized transport reaction catalyzed by VDACs is:

(Anionic) metabolites (out) ↔ anionic metabolites (intermembrane space)